# Nupharamine
KEGG compound C17464

## Properties
* Formula: C15H25NO2
* Exact mass: 251.1885
* Mol weight: 251.36

## Cross-references
* PubChem: 96023812
* NIKKAJI: J15.275G
